TRPV6
Type: protein
Organism: Homo sapiens
Identifier: Q9H1D0
Protein name: Transient receptor potential cation channel subfamily V member 6

Curated causal relations that act on it:
PTPN1 (Tyrosine-protein phosphatase non-receptor type 1) down-regulates the activity of TRPV6 by dephosphorylation.
  Evidence (PMID 17197020; Homo sapiens, HEK-293 cell): In HEK293 cells, transfected with the Ca2+ channel protein TRPV6, Ca2+ influx is increased and TRPV6 is tyrosine phosphorylated following addition of the tyrosine phosphatase inhibitor PTP1B interacts with the N-terminal domain of TRPV6 within a region of amino acids 1-191 as shown by co-immunoprecipitation, bimolecular fluorescence complementation and the yeast 2-hybrid system. Point mutation of both tyrosines 161 and 162 in the TRPV6 protein abolishes the DMHV-effect on Ca2+ influx and tyrosine phosphorylation by Src. Single mutations of Y161 or Y162 shows that each of both tyrosines alone is sufficient for the DMHV-effect. We conclude that phosphorylation/dephosphorylation of tyrosines in position 161 and 162 is essential for regulation of Ca2+ influx through TRPV6 Ca2+ channels in HEK293 cells.

PTPN1 (Tyrosine-protein phosphatase non-receptor type 1) down-regulates TRPV6 by dephosphorylation.
  Evidence (PMID 17197020; Homo sapiens, HEK-293 cell): We conclude that phosphorylation/dephosphorylation of tyrosines in position 161 and 162 is essential for regulation of ca2+ influx through trpv6 ca2+ channels in hek293 cells. Co-transfection with src led to tyrosine phosphorylation of trpv6 which could be dephosphorylated by ptp1b. y161/162 are essential for tyrosine phosphorylation-dependent modulation of trpv6-mediated ca2+ entry.

PRKCB (Protein kinase C beta type) down-regulates the activity of TRPV6 by phosphorylation at Thr728 (MPSVSRStSRSSANW), Ser184 (LARRASVsARATGTA).
  Evidence (PMID 19805577; in vitro): This regulation requires PKC(betaII) and defined phosphorylation sites within the ARD and the C-terminus. Both regulatory sites act synergistically to constitute a novel mechanism by which ATP stabilizes channel activity and acts as a metabolic switch for Ca(2+) influx. Decreases in ATP concentration or activation of PKC(betaII) disable regulation of the channels by ATP, rendering them more susceptible to inactivation and rundown and preventing Ca(2+) overload.